A biochemical reaction

Equation
UDP-glucose + Ginsenoside F1 <=> UDP + Ginsenoside Rg1

Compounds
- UDP (C00015, C9H14N2O12P2)
- UDP-glucose (C00029, C15H24N2O17P2)
- Ginsenoside Rg1 (C08946, C42H72O14)
- Ginsenoside F1 (C20780, C36H62O9)

Substrate-product pairs
- Ginsenoside Rg1 / Ginsenoside F1 (RC00049)

Pathways
- Biosynthesis of various plant secondary metabolites (map00999)
- Biosynthesis of secondary metabolites (map01110)

The reaction described above: UDP-alpha-D-glucose:ginsenoside F1 6-O-glucosyltransferase
KEGG reaction R12387

Enzymes
- ginsenoside F1 6-O-glucosyltransferase (EC 2.4.1.366)
- ginsenoside 6-O-glucosyltransferase (EC 2.4.1.367)

Orthologs
- ginsenoside F1 6-O-glucosyltransferase (UGTPg101, K23523)
- ginsenoside 6-O-glucosyltransferase (UGTPg100, K23524)
